EC 2.3.1.249: spermidine dicoumaroyl transferase

Reaction catalysed:
- 2 (E)-4-coumaroyl-CoA + spermidine = N(1),N(8)-bis(coumaroyl)-spermidine + 2 CoA + 2 H(+)
Comments:
- The enzyme from the plant Arabidopsis thaliana has no activity with sinapoyl-CoA (cf. EC 2.3.1.248).
Class: Transferases (EC 2.-.-.-) > Acyltransferases (EC 2.3.-.-) > Transferring groups other than amino-acyl groups (EC 2.3.1.-)
Rhea reactions: 2 (E)-4-coumaroyl-CoA + spermidine = N(1),N(8)-bis(coumaroyl)-spermidine + 2 CoA + 2 H(+) (RHEA:45180)
Pathways recorded on its proteins:
- Amine and polyamine metabolism; spermidine metabolism (1)

Swiss-Prot proteins (1 in 1 organisms):
- Arabidopsis thaliana (Mouse-ear cress): SCT (Q8GYW8)
